delta-8-tetrahydrocannabinol
Mus musculus, Comparative Toxicogenomics Database, MeSH C035731

Delta-8-tetrahydrocannabinol binds to protein:
- Gnb1, Mtch2, Reep5 (PMID 29992186)

Effects on cell and tissue processes:
- delta-8-tetrahydrocannabinol inhibits the reaction [[Iodoacetic Acid affects ATP metabolic process] which results in decreased abundance of Adenosine Triphosphate], in Hippocampus, Neurons, Cell Line (PMID 31104297)
- AM 251 inhibits the reaction [delta-8-tetrahydrocannabinol inhibits the reaction [[Silver Nitrate results in increased susceptibility to Capsaicin] which results in increased behavioral response to chemical pain]], in Cornea (PMID 29450258)
- delta-8-tetrahydrocannabinol inhibits the reaction [[Silver Nitrate results in increased susceptibility to Capsaicin] which results in increased behavioral response to chemical pain], in Cornea (PMID 29450258)
- delta-8-tetrahydrocannabinol inhibits the reaction [Glutamic Acid results in increased ferroptosis], in Hippocampus, Neurons, Cell Line (PMID 31104297)
- AM 251 inhibits the reaction [delta-8-tetrahydrocannabinol inhibits the reaction [[Silver Nitrate results in increased susceptibility to Capsaicin] which results in increased neutrophil migration]], in Cornea (PMID 29450258)
- delta-8-tetrahydrocannabinol inhibits the reaction [[Silver Nitrate results in increased susceptibility to Capsaicin] which results in increased neutrophil migration], in Cornea (PMID 29450258)
